MNXR176987: AtECH2

Reaction: D-3-HYDROXYACYL-COA (MNXM507454) = TRANS-D2-ENOYL-COA (MNXM683727) + H2O (WATER)
Not balanced or not checked.
EC numbers: 4.2.1.119 (enoyl-CoA hydratase 2); 4.2.1.17 (enoyl-CoA hydratase)

The same reaction in each source database:
- ModelSEED rxn24390 (AtECH2; (3R)-3-hydroxyacyl-CoA hydro-lyase; 2-enoyl-CoA hydratase 2; D-3-hydroxyacyl-CoA hydro-lyase; D-specific 2-trans-enoyl-CoA hydratase; ECH2; MFE-2; MaoC; PhaJAc; RXN-7699.c; enoyl-CoA hydratase 2): D-3-HYDROXYACYL-COA = H2O + TRANS-D2-ENOYL-COA
- ModelSEED rxn24394 (AtECH2; (3R)-3-hydroxyacyl-CoA hydro-lyase; 2-enoyl-CoA hydratase 2; D-3-hydroxyacyl-CoA hydro-lyase; D-specific 2-trans-enoyl-CoA hydratase; ECH2; MFE-2; MaoC; PhaJAc; RXN-7699.x; enoyl-CoA hydratase 2): D-3-HYDROXYACYL-COA = H2O + TRANS-D2-ENOYL-COA
- ModelSEED rxn28372 (RXN-7839.m; (3R)-3-hydroxyacyl-CoA hydro-lyase; 2-enoyl-CoA hydratase 2; AtECH2; D-3-hydroxyacyl-CoA hydro-lyase; D-specific 2-trans-enoyl-CoA hydratase; ECH2; MFE-2; MaoC; PhaJAc; enoyl-CoA hydratase 2): D-3-HYDROXYACYL-COA = H2O + TRANS-D2-ENOYL-COA
